MNXR126513: R05062

Reaction: H(+) + prop-2-ynal + pyrroloquinoline quinol = prop-2-yn-1-ol + pyrroloquinoline quinone
Mass and charge balanced.
EC numbers: 1.1.2.8 (alcohol dehydrogenase (cytochrome c))

The same reaction in each source database:
- Rhea 31247: prop-2-ynal + pyrroloquinoline quinol + H(+) = prop-2-yn-1-ol + pyrroloquinoline quinone
- ModelSEED rxn03431 (R05062): PQQH2 + 2-Propyn-1-al = Pyrroloquinoline-quinone + NA 1986
